A mathematical model
Converted automatically from a diagram. The converter did not recognize some arrows, so a reaction below may stand for an inhibition or another kind of link.

Compartments: Nucleus (size 1); Golgi (size 1); default (size 1)

Species
- PPP1R10 [default]: symbol species_0; initial 0; UniProt Q96QC0 PPP1R10
- SARS E [default]: symbol species_1; initial 0; UniProt P0DTC4 E
- PERK [default]: symbol species_2; initial 0; UniProt Q9NZJ5 EIF2AK3
- BCL2 [Nucleus]: symbol species_3; initial 0; Ensembl ENSG00000171791
- a0c95 [default]: symbol species_4; initial 0
- Unfolded
protein [default]: symbol species_5; initial 0
- ATF6 [default]: symbol species_6; initial 0; UniProt P18850 ATF6
- f61a6 [default]: symbol species_7; initial 0
- PPP1R15B [default]: symbol species_8; initial 0; UniProt Q5SWA1 PPP1R15B
- PP1 [default]: symbol species_9; initial 0
- PKR [default]: symbol species_10; initial 0; UniProt P19525 EIF2AK2
- ATF4 [default]: symbol species_11; initial 0; UniProt P18848 ATF4
- dsRNA [default]: symbol species_12; initial 0
- PPP1R1A [default]: symbol species_13; initial 0; UniProt Q13522 PPP1R1A
- C/EBP
CCAAT enhancer binding protein [Nucleus]: symbol species_14; initial 0
- ERN1 [default]: symbol species_15; initial 0; UniProt O75460 ERN1
- PPP1CB [default]: symbol species_16; initial 0; UniProt P62140 PPP1CB
- HSPA5 [default]: symbol species_17; initial 0; UniProt P11021 HSPA5
- PPP1R14C [default]: symbol species_18; initial 0; UniProt Q8TAE6 PPP1R14C
- XBP1u [default]: symbol species_19; initial 0; UniProt P17861 XBP1
- PPP1CC [default]: symbol species_20; initial 0; UniProt P36873 PPP1CC
- RIDD [default]: symbol species_21; initial 0
- HSPA5 [default]: symbol species_22; initial 0; UniProt P11021 HSPA5
- f5b2d [default]: symbol species_23; initial 0
- d38f8 [default]: symbol species_24; initial 0
- c9bf8 [Nucleus]: symbol species_25; initial 0
- PPP1R3B [default]: symbol species_26; initial 0; UniProt Q86XI6 PPP1R3B
- MERS 4a [default]: symbol species_27; initial 0
- PPP1R13B [default]: symbol species_28; initial 0; UniProt Q96KQ4 PPP1R13B
- PPP1R11 [default]: symbol species_29; initial 0; UniProt Q5SRK2
- df8e0 [default]: symbol species_30; initial 0
- ER protein chaperones
Lipid biosynthesis
ER-associated degradation [Nucleus]: symbol species_31; initial 0
- dadd6 [default]: symbol species_32; initial 0
- PPP1R3E [default]: symbol species_33; initial 0; UniProt Q9H7J1 PPP1R3E
- HRI [default]: symbol species_34; initial 0; UniProt Q9BQI3 EIF2AK1
- XBP1 [default]: symbol species_35; initial 0; Ensembl ENSG00000100219
- BCL2 [Nucleus]: symbol species_36; initial 0; UniProt P10415 BCL2
- ee104 [Nucleus]: symbol species_37; initial 0
- nsp15 [default]: symbol species_38; initial 0
- GCN2 [default]: symbol species_39; initial 0; UniProt Q9H492 MAP1LC3A
- PPP1R3G [default]: symbol species_40; initial 0; UniProt B7ZBB8 PPP1R3G
- CHOP [default]: symbol species_41; initial 0; UniProt P35638 DDIT3
- e10e4 [default]: symbol species_42; initial 0
- PP1 [default]: symbol species_43; initial 0
- OC43 infection [default]: symbol species_44; initial 0
- dsRNA [default]: symbol species_45; initial 0
- e7f9b [default]: symbol species_46; initial 0
- PKR [default]: symbol species_47; initial 0; UniProt P19525 EIF2AK2
- PPP1R9A [default]: symbol species_48; initial 0; UniProt Q9ULJ8 PPP1R9A
- PPP1R3D [default]: symbol species_49; initial 0; UniProt O95685 PPP1R3D
- PPP1R2 [default]: symbol species_50; initial 0; UniProt P41236 PPP1R2
- ATF6 [default]: symbol species_51; initial 0; UniProt P18850 ATF6
- f8553 [default]: symbol species_52; initial 0
- PPP1R14D [default]: symbol species_53; initial 0; UniProt Q9NXH3 PPP1R14D
- PPP1R14A [default]: symbol species_54; initial 0; UniProt Q96A00 PPP1R14A
- PKR [default]: symbol species_55; initial 0; UniProt P19525 EIF2AK2
- S1P [default]: symbol species_56; initial 0; UniProt Q14703 MBTPS1
- PPP1R15A [default]: symbol species_57; initial 0; UniProt O75807 PPP1R15A
- PPP1R8 [default]: symbol species_58; initial 0; UniProt Q12972 PPP1R8
- HSPA5 [default]: symbol species_59; initial 0; UniProt P11021 HSPA5
- PPP1R3F [default]: symbol species_60; initial 0; UniProt Q6ZSY5 PPP1R3F
- SARS 8ab [default]: symbol species_61; initial 0
- HSPA5 [default]: symbol species_62; initial 0; UniProt P11021 HSPA5
- PPP1R16B [default]: symbol species_63; initial 0; UniProt Q96T49 PPP1R16B
- CHOP [default]: symbol species_64; initial 0; Ensembl ENSG00000175197
- Apoptosis [default]: symbol species_65; initial 0
- ERN1 [default]: symbol species_66; initial 0; UniProt O75460 ERN1
- EIF2A [default]: symbol species_67; initial 0; UniProt Q53XC0
- ATF6-p50 [default]: symbol species_68; initial 0; UniProt P18850 ATF6
- EIF2A [default]: symbol species_69; initial 0; UniProt Q53XC0
- XBP1 [default]: symbol species_70; initial 0; UniProt P17861 XBP1
- CHOP [default]: symbol species_71; initial 0; UniProt P35638 DDIT3
- PPP1R14B [default]: symbol species_72; initial 0; UniProt Q96C90 PPP1R14B
- S [default]: symbol species_73; initial 0; UniProt P0DTC2 S
- S2P [default]: symbol species_74; initial 0; UniProt O43462 MBTPS2
- MVH infection [default]: symbol species_75; initial 0
- Amino acid synthesis
Antioxidant response
Apoptosis [Nucleus]: symbol species_76; initial 0
- PPP1R1B [default]: symbol species_77; initial 0; UniProt Q9UD71 PPP1R1B
- PPP1R12B [default]: symbol species_78; initial 0; UniProt Q6GQY8
- PPP1R1C [default]: symbol species_79; initial 0; UniProt Q8WVI7 PPP1R1C
- GADD34 [default]: symbol species_80; initial 0; UniProt O75807 PPP1R15A
- fbd45 [default]: symbol species_81; initial 0
- cec30 [default]: symbol species_82; initial 0
- beb8c [default]: symbol species_83; initial 0
- P
MERS
Virus type/species

Phosphorylation
virus protein [default]: symbol species_84; initial 0
- ATF6 [Golgi]: symbol species_85; initial 0; UniProt P18850 ATF6
- ER-associated
mRNA [default]: symbol species_86; initial 0
- SARS, OC43,
MHV, IBV infection [default]: symbol species_87; initial 0
- PPP1R12C [default]: symbol species_88; initial 0; UniProt Q9BZL4 PPP1R12C
- CRE
cAMP response element [Nucleus]: symbol species_89; initial 0
- HSPA5 [default]: symbol species_90; initial 0; UniProt P11021 HSPA5
- UPRE
unfolded protein
response element
ERSE
ER stress 
response element [Nucleus]: symbol species_91; initial 0
- PERK [default]: symbol species_92; initial 0; UniProt Q9NZJ5 EIF2AK3
- HSPA5 [default]: symbol species_93; initial 0; UniProt P11021 HSPA5
- SARS, IBV infection [default]: symbol species_94; initial 0
- ERN1 [default]: symbol species_95; initial 0; UniProt O75460 ERN1
- PERK [default]: symbol species_96; initial 0; UniProt Q9NZJ5 EIF2AK3
- PPP1R7 [default]: symbol species_97; initial 0; UniProt Q15435 PPP1R7
- ERSE
ER stress 
response element
ERSE-II
ER stress 
response element [Nucleus]: symbol species_98; initial 0
- PPP1R3A [default]: symbol species_99; initial 0; UniProt Q16821 PPP1R3A
- MAPK8 [default]: symbol species_100; initial 0; UniProt P45983 MAPK8
- cc525 [default]: symbol species_101; initial 0
- PPP1R12A [default]: symbol species_102; initial 0; UniProt O14974 PPP1R12A
- XBP1 [default]: symbol species_103; initial 0; UniProt P17861 XBP1
- Global protein
translation [default]: symbol species_104; initial 0
- PPP1R9B [default]: symbol species_105; initial 0; UniProt D3DTX6 PPP1R9B
- PPP1R3C [default]: symbol species_106; initial 0; UniProt Q9UQK1 PPP1R3C
- d477c [default]: symbol species_107; initial 0
- PPP1R16A [default]: symbol species_108; initial 0; UniProt Q96I34 PPP1R16A
- PPP1CA [default]: symbol species_109; initial 0; UniProt P62136 PPP1CA

Reactions
1. idad83fc4d (biochemical reaction): UPRE
unfolded protein
response element
ERSE
ER stress 
response element [Nucleus] => ER protein chaperones
Lipid biosynthesis
ER-associated degradation [Nucleus]
2. id334c961f: nsp15 [default] => PKR [default] (species_55)
3. idc828ca15 (biochemical reaction): ATF4 [default] => CHOP [default] (species_41)
4. id5031f464 (biochemical reaction): CRE
cAMP response element [Nucleus] => Amino acid synthesis
Antioxidant response
Apoptosis [Nucleus]
5. id5555a7cf (biochemical reaction): CHOP [default] (species_41) => Apoptosis [default]
6. id7f4a3b95 (biochemical reaction): ATF6 [Golgi] + MVH infection [default] => ATF6-p50 [default]
   catalyst: cec30 [default]
   PMID 11163209
7. id8122cdf4 (biochemical reaction): ATF6 [default] (species_51) => ATF6 [default] (species_6)
8. id839c7346 (biochemical reaction): d38f8 [default] + OC43 infection [default] => cc525 [default]
9. idbbefaff4 (biochemical reaction): ATF6-p50 [default] => ERSE
ER stress 
response element
ERSE-II
ER stress 
response element [Nucleus]
10. idcdf3e573 (biochemical reaction): PKR [default] (species_55) + dsRNA [default] (species_12) => d477c [default]
11. idf3808898 (biochemical reaction): SARS, OC43,
MHV, IBV infection [default] => EIF2A [default] (species_69)
12. idcbd96fe9 (biochemical reaction): c9bf8 [Nucleus] => ee104 [Nucleus]
   stimulator: ERSE
ER stress 
response element
ERSE-II
ER stress 
response element [Nucleus]
13. idcf12fa8a (biochemical reaction): PERK [default] (species_96) + SARS, IBV infection [default] => fbd45 [default]
14. id17eaab75 (biochemical reaction): CHOP [default] (species_41) => df8e0 [default]
15. idc4a4b8a1 (biochemical reaction): f8553 [default] => MAPK8 [default]
16. id315b7e46 (biochemical reaction): BCL2 [Nucleus] (species_3) => BCL2 [Nucleus] (species_36)
   stimulator: C/EBP
CCAAT enhancer binding protein [Nucleus]
17. idde832765 (biochemical reaction): CHOP [default] (species_41) => C/EBP
CCAAT enhancer binding protein [Nucleus]
18. id74bb08d8 (biochemical reaction): XBP1u [default] + f8553 [default] => XBP1 [default] (species_70)
   complete inhibitor: SARS E [default]
19. id7f19c7ea: XBP1u [default] => XBP1 [default] (species_70)
20. id11f5ed11 (biochemical reaction): f5b2d [default] => f61a6 [default]
   catalyst: f8553 [default]
21. id906309ce (biochemical reaction): XBP1 [default] (species_70) => UPRE
unfolded protein
response element
ERSE
ER stress 
response element [Nucleus]
22. idc824ad90 (biochemical reaction): a0c95 [default] + SARS, IBV infection [default] => dadd6 [default]
23. idb174dd6a (biochemical reaction): EIF2A [default] (species_67) => EIF2A [default] (species_69)
   catalysts: fbd45 [default], e7f9b [default], d477c [default]
24. ida575a860 (biochemical reaction): EIF2A [default] (species_69) => ATF4 [default]
25. ida913653e (biochemical reaction): f61a6 [default] => Apoptosis [default]
26. ida0444a3e: MERS 4a [default] => dsRNA [default] (species_12)
27. idead04e33: df8e0 [default] => EIF2A [default] (species_69)
28. id3b399cfb (biochemical reaction): ATF6 [default] (species_6) => ATF6 [Golgi]
29. fc5c1 (biochemical reaction): MAPK8 [default] => Apoptosis [default]
30. iddcd631b5 (biochemical reaction): ERN1 [default] (species_15) + OC43 infection [default] => ERN1 [default] (species_66)
31. id1f373365 (biochemical reaction): ATF4 [default] => CRE
cAMP response element [Nucleus]
32. id915467c9: EIF2A [default] (species_69) => Global protein
translation [default]
33. id858a8309: XBP1u [default] => UPRE
unfolded protein
response element
ERSE
ER stress 
response element [Nucleus]
34. idc7e2ae4: Unfolded
protein [default] => f8553 [default]
35. id3e604b90 (biochemical reaction): beb8c [default] => e10e4 [default]
36. idda829af2: PP1 [default] (species_9) <=> PP1 [default] (species_43)

This is WP4861 (SBML model, repository wikipathways/SARS-CoV-2-WikiPathways).

Publication: PMID 31226023, PMID 32353859

This pathway model describes how the three branches of the Unfolded Protein Response (UPR) signaling pathway are activated and regulated during human coronavirus infection [DOI: 10.1146/annurev-micro-020518-115759]. During coronavirus infection, viral proteins are produced in large amounts in the ER, exceeding the ER’s protein folding capacity and leading to large amounts of unfolded proteins. This results in ER stress and activation of the UPR through transmembrane sensors PERK, IRE1 and ATF6. Pathways activation occurs when the protein chaperone GRP78 (HSPA5) dissociates from the PERK/IRE1/ATF6 to bind unfolded proteins, which leads to oligomerization, autophosphorylation and activation [DOI: 10.1107/S0907444911006445]. Activated PERK inactivates eIF2α by phosphorylation, leading to a decrease in overall protein synthesis. eIF2α can also be phosphorylated by several other kinases (HRI, GCN2, PKR). PKR activation is shown to be suppressed by coronavirus nsp15 and dsRNA-binding activity of MERS-CoV protein 4a. Activated IRE1 (ERN1) has multiple downstream effects. The IRE1 RNase domain is involved in unconventional splicing of XBP1, creating XBP1S which induces expression of protein folding genes. The RNase domain can also break down mRNAs (IRE1-dependent mRNA decay, RIDD), helping to establish ER homeostasis. Finally, the kinase activity of IRE1 also activates a signaling cascade that leads to the JNK pathway, triggering apoptosis. It is thought that the SARS-CoV E protein suppresses activation of the IRE1 pathway and SARS-CoV-induced apoptosis [10.1371/journal.ppat.1002315]. Activated ATF6 is translocated to Golgi and cleaved [DOI: 10.1016/s1097-2765(00)00133-7] to release ATF6-p50, a transcription factor that induces the expression of protein chaperone genes as well as CHOP and XBP1. There is evidence that SARS-CoV infection inhibits ATF6 cleavage [10.1016/j.virol.2009.02.021].
[-:-] Unknown node in line: Attribute [-:-] Unknown node in line: Attribute [DataNode:-] Empty GraphId found. Replacing with: gen_dn_0 [ARROW:id74bb08d8] Curved connections are not supported. [LINE:id7ca4460d] Curved connections are not supported. [TRANSCRIPTION_TRANSLATION:idcbd96fe9] Invalid interaction type. [STIMULATION:idc7e2ae4] Invalid interaction type. [LINE:idda829af2] Invalid interaction type. [TRANSCRIPTION_TRANSLATION:id315b7e46] Invalid interaction type. [Unfolded protein:b00dc] Shape can not be part of reaction. Tranforming to Unknown [Unfolded protein:c7ab8] OVAL cannot be part of a complex. Skipping. [Legend:f69de] RECTANGLE cannot be part of a complex. Skipping. [Unfolded protein:ad34c] OVAL cannot be part of a complex. Skipping. [Complex:a2d12] Empty element is invalid [Complex:fad77] Empty element is invalid [Complex:ddb54] Empty element is invalid [Complex:d8eef] Empty element is invalid